PAAF1: pathway-derived functional interactions
Reactome functional interaction network. Organism: Homo sapiens.

PAAF1 is functionally linked, without direction, to [same complex, shared input] ADRM1, PSMC1, PSMC2, PSMC3, PSMC4, PSMC5, PSMC6, PSMD1, PSMD10, PSMD11, PSMD12, PSMD13, PSMD14, PSMD2, PSMD3, PSMD4, PSMD5, PSMD6, PSMD7, PSMD8, SEM1.
PAAF1 is functionally linked, without direction, to [shared input] PSMA1, PSMA2, PSMA3, PSMA4, PSMA5, PSMA6, PSMA7, PSMA8, PSMB1, PSMB2, PSMB3, PSMB4, PSMB5, PSMB6, PSMB7, PSMD9, PSME4.